RHEA:58080: 1-docosanoylglycerol + H2O = docosanoate + glycerol + H(+)

Left side:
- 1-docosanoylglycerol [1-behenoylglycerol]: CHEBI:142497; formula C25H50O4, charge 0; SMILES CCCCCCCCCCCCCCCCCCCCCC(=O)OCC(O)CO
- H2O [water]: CHEBI:15377; formula H2O, charge 0; SMILES O
Right side:
- docosanoate [behenate]: CHEBI:23858; formula C22H43O2, charge -1; SMILES CCCCCCCCCCCCCCCCCCCCCC(=O)[O-]
- glycerol: CHEBI:17754; formula C3H8O3, charge 0; SMILES OCC(O)CO
- H(+) [hydron]: CHEBI:15378; formula H, charge 1; SMILES [H+]
Reaction SMILES (left to right): CCCCCCCCCCCCCCCCCCCCCC(=O)OCC(O)CO.[H]O[H]>>CCCCCCCCCCCCCCCCCCCCCC(=O)[O-].OCC(O)CO.[H+]
Status: approved, chemically balanced.
Gene Ontology function: GO:0047372 monoacylglycerol lipase activity
Specific form of: a 1-acylglycerol + H2O = glycerol + a fatty acid + H(+) (RHEA:34019)

Literature: PMID:30237167
